MNXR205688: reaction in the MetaNetX namespace

Reaction: Protein-Tyrosine (MNXM1563718) + H(+) (MNXM1) + ATP (MNXM3) = Protein Tyrosine Phosphate (MNXM1563727) + ADP (MNXM40333)
Mass and charge balanced.

The same reaction in each source database:
- VMH HMR_7617: ATP + Protein-Tyrosine => ADP + Protein Tyrosine Phosphate
